Drug: Cyprazepam (USAN/INN)
KEGG drug D03631

Properties:
Formula: C19H18ClN3O
Exact mass: 339.1138
Mol weight: 339.82

Efficacy:
Sedative-hypnotic

Interactions:
Drug interaction

Class:
Neuropsychiatric agent
DG01835  Benzodiazepine sedative-hypnotics

Classification:
Drug groups > Neuropsychiatric agent > DG01835  Benzodiazepine sedative-hypnotics

Comment:
Benzodiazepine derivative

Cross-references:
CAS: 15687-07-7
PubChem: 17397735
LigandBox: D03631
NIKKAJI: J9.002F
